Pathway figure: Pantothenate and coenzyme A biosynthetic pathway
Paper: Pantothenic Acid Biosynthesis in the Parasite Toxoplasma gondii: a Target for Chemotherapy. Sarmad N. Mageed, et al. Antimicrob Agents Chemother. 2014 Nov;58(11):6345-6353. PMC4249369, F1
Candidate Homo sapiens genes, from OCR of the figure and alias matching: PANK3, PANK4, PANK1, COASY

Caption: Pantothenate and coenzyme A biosynthetic pathway. The pathway for pantothenate biosynthesis, based on that in E. coli, is above the dashed line with the terminal enzyme pantothenate synthetase (pantoate-β-alanine ligase). This pathway is found in bacteria, fungi, algae, and plants. Pantothenate is metabolized to coenzyme A through the conserved pathway shown. The UniProt protein sequence accession numbers for the T. gondii, N. caninum, and human sequences are included for reference.
